Possible Homo sapiens genes, matched automatically to the figure's text: CD247, CD3D, CD3E, CD3G, FLT1, VEGFA, VEGFB, VEGFC, VEGFD, PGF, KDR, FLT4, HAVCR2, CD8A, CD8B, PDCD1, RPL17, CTLA4, CD274, ADAM11, CCL22

Caption: Modulation of the innate and adaptive immune response toward a pro-tumor immune environment by VEGF. An immunosuppressive tumor environment is set up by VEGF thanks to various mechanisms. The first one being the recruitment of neutrophils, Treg and MDSC to the tumor through their expression of VEGFR-1 or VEGFR-2. Polarization of macrophages into an M2 phenotype and inhibition of the maturation of DC by VEGF can also take place in the tumor. Moreover, VEGF up-regulates the expression of checkpoint inhibitors on DC and CD8+ T cells while VEGF-C/VEGFR-3 signaling pathway reduces NK cytotoxicity. Finally, VEGF can also reduce the proliferation, cytotoxicity, and recruitment of CD3+ T cells. Arrows signify an induction.
Paper: Vascular Endothelial Growth Factor, a Key Modulator of the Anti-Tumor Immune Response. Mannon Geindreau, et al. Int J Mol Sci. 2021 May;22(9):4871. PMC8124522, F3
Pathway figure: Vascular Endothelial Growth Factor, a Key Modulator of the Anti-Tumor Immune Response
